CTP biosynthesis via de novo pathway in Pseudomonas syringae pv. tomato (strain ATCC BAA-871 / DC3000)

Class: Pyrimidine metabolism

Sub-pathway: UDP from UMP (UMPK route)
Step 1 of 1: Uridylate kinase, gene pyrH (PSPTO_1536), UniProt Q886P1, EC 2.7.4.22
  UMP + ATP = UDP + ADP [RHEA:24400]
  Regulation: Inhibited by UTP.
  Location: Cytoplasm
  Evidence for the pathway: by sequence model

Sub-pathway: CTP from UDP
Step 2 of 2: CTP synthase, gene pyrG (PSPTO_1552), UniProt Q886M5, EC 6.3.4.2
  UTP + L-glutamine + ATP + H2O = CTP + L-glutamate + ADP + phosphate + 2 H(+) [RHEA:26426]
  L-glutamine + H2O = L-glutamate + NH4(+) [RHEA:15889]
  UTP + NH4(+) + ATP = CTP + ADP + phosphate + 2 H(+) [RHEA:16597]
  Regulation: Allosterically activated by GTP, when glutamine is the substrate; GTP has no effect on the reaction when ammonia is the substrate. The allosteric effector GTP functions by stabilizing the protein conformation that binds the tetrahedral intermediate(s) formed during glutamine hydrolysis. Inhibited by the product CTP, via allosteric rather than competitive inhibition.
  Evidence for the pathway: by sequence model
